EC 2.4.1.115: anthocyanidin 3-O-glucosyltransferase (BRENDA) (part 2 of 2)
Reaction: UDP-D-glucose + an anthocyanidin = UDP + an anthocyanidin-3-O-beta-D-glucoside

Molecular weight:
- 125000 Da (gel filtration); Silene dioica [Kamsteeg 1978]
- 26000 Da (gel filtration); Petunia x hybrida [Jonsson 1984]
- 48043 Da (x * 48043, calculated from amino acid sequence); Freesia hybrid cultivar [Sui 2011]
- 49240 Da (x * 49240, calculated from amino acid sequence); Glycine max [Kovinich 2010]
- 49560 Da (calculated from sequence); Iris x hollandica [Yoshihara 2005]
- 49800 Da (x * 49800, SDS-PAGE); Glycine max [Kovinich 2010]
- 49900 Da (x * 49900, calculated from amino acid sequence); Solanum tuberosum [Hu 2011]
- 50000 Da (x * 50000, SDS-PAGE); Iris x hollandica [Yoshihara 2005]
- 50100 Da (x * 50100, calculated from amino acid sequence); Vitis labrusca [Hall 2012]
- 52000 Da (gel filtration); Pericallis hybrida, Petunia x hybrida [Ogata 1998, Jonsson 1984]
- 56000 Da (gel filtration); Vitis vinifera [Do 1995]
- 60000 Da (1 * 60000, can exist as monomer or dimer, SDS-PAGE); Silene dioica [Kamsteeg 1978]
- 60000 Da (2 * 60000, can exist as monomer or dimer, SDS-PAGE); Silene dioica [Kamsteeg 1978]
- 78000 Da (gel filtration); Petunia x hybrida [Jonsson 1984]

pH optimum:
- 7.2; Petunia x hybrida [Jonsson 1984]
- 7.5; Silene dioica, Pericallis hybrida [Kamsteeg 1978, Ogata 1998]
- 8; Vitis vinifera, Daucus carota, Xanthisma gracile [Ford 1998, Petersen 1986, Do 1995, Saleh 1977]
- 8 (reaction with cyanidin and UDP-glucose); Brassica oleracea [Saleh 1976]
- 8 (the recombinant enzyme exhibits a slight buffer preference for HEPES over Tris buffer at pH 8.0); Glycine max [Kovinich 2010]

pH range:
- 6-8.8 (pH 6.0: about 44% of maximal activity, pH 8.8: about 60% of maximal activity, reaction with cyanidin and UDP-glucose); Brassica oleracea [Saleh 1976]
- 6.6-8 (50% of maximal activity at pH 6.6 and pH 8.0); Silene dioica [Kamsteeg 1978]
- 6.6-9.4 (pH 6.6: about 40% of maximal activity, pH 9.4: about 50% of maximal activity); Vitis vinifera [Do 1995]

Temperature optimum:
- 30 °C; Glycine max [Kovinich 2010]

pI:
- 4.9 (chromatofocusing); Petunia x hybrida [Jonsson 1984]
- 4.9 (isoelectric focusing, pH 4.0-6.5); Vitis vinifera [Do 1995]
- 5.54 (calculated from sequence); Iris x hollandica [Yoshihara 2005]
- 5.6 (calculated from amino acid sequence); Solanum tuberosum [Hu 2011]
- 6 (calculated from amino acid sequence); Freesia hybrid cultivar [Sui 2011]

Stability:
- at least three freeze-thaw cycles can be tolerated without apparent loss of activity; Vitis vinifera [Ford 1998]
- repeated freeze-thawing inactivates; Silene dioica [Kamsteeg 1978]

Storage:
- -17°C, about 40% loss of activity within 3 months; Silene dioica [Kamsteeg 1978]
- -20°C, recombinant enzyme is stable for at least 120 h; Vitis vinifera [Ford 1998]
- -80°C, recombinant enzyme is stable for many months; Vitis vinifera [Ford 1998]
- 4°C or -20°C, 50% glycerol solution, 24 h, no significant loss of activity; Glycine max [Kovinich 2010]
- 4°C, about 40% loss of activity within 1 week; Silene dioica [Kamsteeg 1978]
- 4°C, recombinant enzyme is stable for at least 120 h; Vitis vinifera [Ford 1998]

Crystal structure:
- purified enzyme alone and in complex with anthocyanidin delphinidin and petunidin, and flavonol kaempferol, X-ray diffraction structure determination and analysis at 1.85 A, 2.55 A, 2.70 A, and 1.75 A resolution, respectively; Clitoria ternatea [Hiromoto 2015]
- purified recombinant detagged enzyme, hanging drop vapor diffusion method, mixing of protein in 20 mM Tris-HCl, pH 7.4, 200 mM NaCl and 2 mM CaCl2, with reservoir solution containing 0.1 M sodium citrate tribasic dihydrate, pH 5.6, 0.2 M ammonium acetate and 26% w/v PEG 4000, equilibration against reservoir solution, 20°C, X-ray diffraction structure determination and analysis at 1.85 A resolution; Clitoria ternatea [Hiromoto 2013]

Cloning:
- DNA and amino acid sequence determination and analysis, sequence comparisons and genotyping of genes encoding enzymes of the anthocyanin metabolism; Medicago truncatula [Carletti 2013]
- expressed in Escherichia coli DE3 pLysS cells; Vitis labrusca [Hall 2012]
- expressed in Escherichia coli strain BL21 (DE3) cells and in Petunia grandiflora by Agrobacterium-mediated transformation; Freesia hybrid cultivar [Sui 2011]
- expressed in the Arabidopsis thaliana T-DNA mutant (ugt78d2) deficient in anthocyanidin and flavonol 3-O-beta-D-glucosyltransferase activity and in Escherichia coli BL21(DE3) pLysS cells; Glycine max [Kovinich 2010]
- expression in Escherichia coli; Iris x hollandica [Yoshihara 2005]
- gene Ct3GT-A, recombinant His-tagged enzyme expression in Escherichia coli strain XL1 Blue; Clitoria ternatea [Hiromoto 2013]
- MrMYB1 transcription factor; Morella rubra [Niu 2010]
- optimized expression in Escherichia coli; Vitis vinifera [Ford 1998]
- the full-length open reading frame of FaGT1 is cloned into the expression vector pET-29a(1) for heterologous protein expression in Escherichia coli; Fragaria x ananassa [Griesser 2008]

Purification:
- glutathione Sepharose column chromatography; Vitis labrusca [Hall 2012]
- Ni Sepharose column chromatography; Freesia hybrid cultivar [Sui 2011]
- partial; Silene dioica [Kamsteeg 1978]
- recombinant; Fragaria x ananassa [Griesser 2008]
- recombinant His-tagged enzyme from Escherichia coli strain XL1 Blue by nickel affinity chromatography, removal of the N-terminal His-tag by digestion using recombinant enterokinase, followed by cation exchange chromatography, to homogeneity; Clitoria ternatea [Hiromoto 2013]
- Talon metal affinity column chromatography, gel filtration; Glycine max [Kovinich 2010]

Application:
- synthesis (expression of enzyme in Escherichia coli, together with dihydroflavonol 4-reductase, anthocyanidin synthase, flavanone 3beta-hydroxylase. production of pelargonidin 3-O-glucoside or cyanidin 3-O-glucoside from naringenin or eriodyctol, resp., via this recombinant plant pathway. Yields of 0.0056 mg/l pelargonidin 3-O-glucoside, or of 0.006 mg/l cyanidin 3-O-glucoside); Petunia x hybrida [Yan 2005]

Names used:
- 3-GT; Pericallis hybrida [Ogata 1998]
- 3GT; Vitis labrusca [Hall 2012]
- 3GT1; Freesia hybrid cultivar [Sui 2011]
- anthocyanidin 3-O-glucosyltransferase; Pericallis hybrida [Ogata 1998]
- anthocyanidin 3GT (identity of UDP glucose-anthocyanidin 3-O-glucosyltransferase and UDP glucose-flavonol 3-O-glucosyltransferase); Petunia x hybrida [Jonsson 1984]
- anthocyanidin-3-O-glucosyltransferase; Fragaria x ananassa [Griesser 2008]
- Ct3GT-A; Clitoria ternatea [Hiromoto 2013]
- EC 2.4.1.233 (EC 2.4.1.233 has been found to be identical to EC 2.4.1.115); Pericallis hybrida [Ogata 1998]
- FaGT1; Fragaria x ananassa [Griesser 2008]
- Ih3GT; Iris x hollandica [Yoshihara 2005]
- L3GT; Vitis labrusca [Hall 2012]
- MrUFGT; Morella rubra [Niu 2010]
- pMdUFGT; Malus domestica [Ban 2009]
- UDP glucose-anthocyanidin 3-O-glucosyltransferase (identity of UDP glucose-anthocyanidin 3-O-glucosyltransferase and UDP glucose-flavonol 3-O-glucosyltransferase); Petunia x hybrida [Jonsson 1984]
- UDP-glucose: anthocyanidin 3-O-glucosyltransferase; Iris x hollandica, Freesia hybrid cultivar, Clitoria ternatea [Yoshihara 2005, Sui 2011, Hiromoto 2015]
- UDP-glucose: flavonoid 3-O-glucosyltransferase; Malus domestica, Vitis labrusca [Ban 2009, Hall 2012]
- UDP-glucose:anthocyanidin 3-O-beta-D-glucosyltransferase; Pericallis hybrida [Ogata 1998]
- UDP-glucose:anthocyanidin 3-O-glucosyltransferase; Solanum tuberosum, Clitoria ternatea [Hu 2011, Hiromoto 2013]
- UDP-glucose:anthocyanin 3-O-glucosyltransferase; Medicago truncatula [Carletti 2013]
- UDP-glucose:cyanidin 3-O-glucosyltransferase; Daucus carota, Pericallis hybrida, Vitis vinifera, Xanthisma gracile [Petersen 1986, Ogata 1998, Do 1995, Saleh 1977]
- UDP-glucose:flavonoid 3-O-glucosyltransferase; Vitis vinifera, Morella rubra, Solanum tuberosum, Glycine max [Ford 1998, Niu 2010, Hu 2011, Kovinich 2010]
- UF3GT; Glycine max, Freesia hybrid cultivar [Kovinich 2010, Sui 2011]
- UFGT; Vitis vinifera, Solanum tuberosum [Ford 1998, Hu 2011]
- UGT78K1; Glycine max [Kovinich 2010]
- UGT78K6; Clitoria ternatea [Hiromoto 2015]

References:
[Kamsteeg 1978] Kamsteeg, J.; van Brederode, J.; van Nigtevecht, G. Identification and properties of UDP-glucose: cyanidin-3-O-glucosyltransferase isolated from petals of the red campion (Silene dioica) (1978), Biochem. Genet., 16, 1045-1058.
[Ford 1998] Ford, C.M.; Boss, P.K.; Hoj, P.B. Cloning and characterization of Vitis vinifera UDP-glucose:flavonoid 3-O-glucosyltransferase, a homolog of the enzyme encoded by the maize bronze-1 locus that may primarily serve to glucosylate anthocyanidins in vivo (1998), J. Biol. Chem., 273, 9224-9233.
[Petersen 1986] Petersen, M.; Seitz, H.U. UDP-glucose:cyanidin 3-O-glucosyltransferase in anthocyanin-containing cell cultures from Daucus carota L (1986), J. Plant Physiol., 125, 383-390.
[Ogata 1998] Ogata, J.; Teramoto, S.; Yoshitama, K. Isolation and characterization of UDP-glucose:cyanidin 3-O-glucosyltransferase from the flower buds of Senecio hybridus (1998), J. Plant Res., 111, 213-216.
[Saleh 1976] Saleh, N.A.M.; Poulton, J.E.; Grisebach, H. UDP-glucose: cyanidin 3-O-glucosyltransferase from red cabbage seedlings (1976), Phytochemistry, 15, 1865-1868.
[Do 1995] Do, C.B.; Cormier, F.; Nicolas, Y. Isolation and characterization of a UDP-glucose:cyanidin 3-O-glucosyltransferase from grape cell suspension cultures (Vitis vinifera) (1995), Plant Sci., 112, 43-51.
[Saleh 1977] Saleh, N.A.M.; Fritsch, H.; Witkop, P.; Grisebach, H. UDP-glucose:cyanidin 3-O-glucosyltransferase from cell cultures of Haplopappus gracilis (1977), Planta, 133, 41-45.
[Jonsson 1984] Jonsson, L.M.V.; Aarsman, M.E.G.; Bastiaannet, J.; Donker-Koopman, W.E.; Gerats, A.G.M.; Schram, A.W. Common identity of UDP glucose-anthocyanidin 3-O-glucosyltransferase and UDP glucose-flavonol 3-O-glucosyltransferase in flowers of Petunia hybrida (1984), Z. Naturforsch. C, 39, 559-567.
[Yan 2005] Yan, Y.; Chemler, J.; Huang, L.; Martens, S.; Koffas, M.A.G. Metabolic engineering of anthocyan biosynthesis in Escherichia coli (2005), Appl. Environ. Microbiol., 71, 3617-3623.
[Yoshihara 2005] Yoshihara, N.; Imayama, T.; Fukuchi-Mizutani, M.; Okuhara, H.; Tanaka, Y.; Ino, I.; Yabuya, T. cDNA cloning and characterization of UDP-glucose: Anthocyanidin 3-O-glucosyltransferase in Iris hollandica (2005), Plant Sci., 169, 496-501.
[Griesser 2008] Griesser, M.; Hoffmann, T.; Bellido, M.L.; Rosati, C.; Fink, B.; Kurtzer, R.; Aharoni, A.; Munoz-Blanco, J.; Schwab, W. Redirection of flavonoid biosynthesis through the down-regulation of an anthocyanidin glucosyltransferase in ripening strawberry fruit (2008), Plant Physiol., 146, 1528-1539.
[Ban 2009] Ban, Y.; Kondo, S.; Ubi, B.E.; Honda, C.; Bessho, H.; Moriguchi, T. UDP-sugar biosynthetic pathway: contribution to cyanidin 3-galactoside biosynthesis in apple skin (2009), Planta, 230, 871-881.
[Niu 2010] Niu, S.S.; Xu, C.J.; Zhang, W.S.; Zhang, B.; Li, X.; Lin-Wang, K.; Ferguson, I.B.; Allan, A.C.; Chen, K.S. Coordinated regulation of anthocyanin biosynthesis in Chinese bayberry (Myrica rubra) fruit by a R2R3 MYB transcription factor (2010), Planta, 231, 887-899.
[Hu 2011] Hu, C.; Gong, Y.; Jin, S.; Zhu, Q. Molecular analysis of a UDP-glucose: flavonoid 3-O-glucosyltransferase (UFGT) gene from purple potato (Solanum tuberosum) (2011), Mol. Biol. Rep., 38, 561-567.
[Kovinich 2010] Kovinich, N.; Saleem, A.; Arnason, J.T.; Miki, B. Functional characterization of a UDP-glucose:flavonoid 3-O-beta-D-glucosyltransferase from the seed coat of black soybean (Glycine max (L.) Merr.) (2010), Phytochemistry, 71, 1253-1263.
[Hall 2012] Hall, D.; Yuan, X.X.; Murata, J.; De Luca, V. Molecular cloning and biochemical characterization of the UDP-glucose: flavonoid 3-O-beta-D-glucosyltransferase from Concord grape (Vitis labrusca) (2012), Phytochemistry, 74, 90-99.
[Sui 2011] Sui, X.; Gao, X.; Ao, M.; Wang, Q.; Yang, D.; Wang, M.; Fu, Y.; Wang, L. cDNA cloning and characterization of UDP-glucose: anthocyanidin 3-O-glucosyltransferase in Freesia hybrida (2011), Plant Cell Rep., 30, 1209-1218.
[Hiromoto 2013] Hiromoto, T.; Honjo, E.; Tamada, T.; Noda, N.; Kazuma, K.; Suzuki, M.; Kuroki, R. Crystal structure of UDP-glucose:anthocyanidin 3-O-glucosyltransferase from Clitoria ternatea (2013), J. Synchrotron Radiat., 20, 894-898.
[Carletti 2013] Carletti, G.; Lucini, L.; Busconi, M.; Marocco, A.; Bernardi, J. Insight into the role of anthocyanin biosynthesis-related genes in Medicago truncatula mutants impaired in pigmentation in leaves (2013), Plant Physiol. Biochem., 70, 123-132.
[Hiromoto 2015] Hiromoto, T.; Honjo, E.; Noda, N.; Tamada, T.; Kazuma, K.; Suzuki, M.; Blaber, M.; Kuroki, R. Structural basis for acceptor-substrate recognition of UDP-glucose: anthocyanidin 3-O-glucosyltransferase from Clitoria ternatea (2015), Protein Sci., 24, 395-407.